Organism: Mycobacterium sp. (strain MCS)

Sub-pathway: L-histidine from 5-phospho-alpha-D-ribose 1-diphosphate
Step 1 of 9: ATP phosphoribosyltransferase, gene hisG (Mmcs_3145), UniProt Q1B782, EC 2.4.2.17
  1-(5-phospho-beta-D-ribosyl)-ATP + diphosphate = 5-phospho-alpha-D-ribose 1-diphosphate + ATP [RHEA:18473]
  Cofactors: Mg(2+)
  Regulation: Feedback inhibited by histidine.
  Location: Cytoplasm
  Evidence for the pathway: by sequence model
Step 2 of 9: Phosphoribosyl-ATP pyrophosphatase, gene hisE (Mmcs_3146), UniProt Q1B781, EC 3.6.1.31
  1-(5-phospho-beta-D-ribosyl)-ATP + H2O = 1-(5-phospho-beta-D-ribosyl)-5'-AMP + diphosphate + H(+) [RHEA:22828]
  Location: Cytoplasm
  Evidence for the pathway: by sequence model
Step 3 of 9: Phosphoribosyl-AMP cyclohydrolase, gene hisI (Mmcs_3056), UniProt Q1B7H1, EC 3.5.4.19
  1-(5-phospho-beta-D-ribosyl)-5'-AMP + H2O = 1-(5-phospho-beta-D-ribosyl)-5-[(5-phospho-beta-D-ribosylamino)methylideneamino]imidazole-4-carboxamide [RHEA:20049]
  Cofactors: Mg(2+), Zn(2+)
  Location: Cytoplasm
  Function: Catalyzes the hydrolysis of the adenine ring of phosphoribosyl-AMP.
  Evidence for the pathway: by sequence model
Step 4 of 9: Phosphoribosyl isomerase A, gene priA (Mmcs_3059), UniProt Q1B7G8, EC 5.3.1.16, 5.3.1.24
  1-(5-phospho-beta-D-ribosyl)-5-[(5-phospho-beta-D-ribosylamino)methylideneamino]imidazole-4-carboxamide = 5-[(5-phospho-1-deoxy-D-ribulos-1-ylimino)methylamino]-1-(5-phospho-beta-D-ribosyl)imidazole-4-carboxamide [RHEA:15469]
  N-(5-phospho-beta-D-ribosyl)anthranilate = 1-(2-carboxyphenylamino)-1-deoxy-D-ribulose 5-phosphate [RHEA:21540]
  Location: Cytoplasm
  Function: Involved in both the histidine and tryptophan biosynthetic pathways.
  Evidence for the pathway: by sequence model
Step 5 of 9: Imidazole glycerol phosphate synthase subunit HisF, gene hisF (Mmcs_3057), UniProt Q1B7H0, EC 4.3.2.10
  5-[(5-phospho-1-deoxy-D-ribulos-1-ylimino)methylamino]-1-(5-phospho-beta-D-ribosyl)imidazole-4-carboxamide + L-glutamine = D-erythro-1-(imidazol-4-yl)glycerol 3-phosphate + 5-amino-1-(5-phospho-beta-D-ribosyl)imidazole-4-carboxamide + L-glutamate + H(+) [RHEA:24793]
  Location: Cytoplasm
  Function: IGPS catalyzes the conversion of PRFAR and glutamine to IGP, AICAR and glutamate. The HisF subunit catalyzes the cyclization activity that produces IGP and AICAR from PRFAR using the ammonia provided by the HisH subunit.
  Evidence for the pathway: by sequence model
Step 6 of 9: Imidazoleglycerol-phosphate dehydratase, gene hisB (Mmcs_3061), UniProt Q1B7G6, EC 4.2.1.19
  D-erythro-1-(imidazol-4-yl)glycerol 3-phosphate = 3-(imidazol-4-yl)-2-oxopropyl phosphate + H2O [RHEA:11040]
  Location: Cytoplasm
  Evidence for the pathway: by sequence model
Step 7 of 9: Histidinol-phosphate aminotransferase, gene hisC (Mmcs_3062), UniProt Q1B7G5, EC 2.6.1.9
  L-histidinol phosphate + 2-oxoglutarate = 3-(imidazol-4-yl)-2-oxopropyl phosphate + L-glutamate [RHEA:23744]
  Cofactors: pyridoxal 5'-phosphate
  Evidence for the pathway: by sequence model

Pathway: L-histidine biosynthesis (amino-acid biosynthesis) in Mycobacterium sp. (strain MCS).
